Curated chemical-gene interactions, Comparative Toxicogenomics Database
Organism: Homo sapiens

Interactions in context:
- CYP1A2 protein results in increased chemical synthesis of the compound (PMID 29698620)
- [CYP1A2 protein results in increased metabolism of chrysophanic acid] which results in increased chemical synthesis of the compound (PMID 29698620)
- CYP3A4 protein results in increased chemical synthesis of the compound (PMID 29698620)
- [CYP3A4 protein results in increased metabolism of chrysophanic acid] which results in increased chemical synthesis of the compound (PMID 29698620)

Compound: 2-hydroxychrysophanol (MeSH C061026)
